Possible Homo sapiens genes, matched automatically to the figure's text: LYST, CHRDL1

Caption: Schematic representation of anthocyanin biosynthetic pathway. PAL, phenylalanine ammonia-lyase; C4H, cinnamate-4-hydroxylase; 4CL, 4-coumaroil CoA ligase; CHS, chalcone synthase; CHI, chalcone isomerase; F3H, flavanone 3-hydroxylase; F3′H, flavonoid 3′-hydroxylase; DFR, dihydroflavonol reductase; ANS, anthocyanidin synthase; UFGT, UDP-glucose:flavonoid-3-O-glycosyltransferase.
Paper: Anthocyanins: A Comprehensive Review of Their Chemical Properties and Health Effects on Cardiovascular and Neurodegenerative Diseases. Roberto Mattioli, et al. Molecules. 2020 Sep;25(17):3809. PMC7504512, Figure 10
Pathway figure: Anthocyanin biosynthetic pathway
